Organism: Escherichia coli K-12 MG1655
EC: 1.16.1.9
Location: Cytoplasm (Potential)
General function: Inorganic ion transport and metabolism

Reactions
NADP + Hydrogen ion <=> NADPH (R09541)
2 Iron + 2 an apo-siderophore + NADP + Hydrogen ion => 2 an Fe(III)-siderophore + NADPH

Metabolites
Hydrogen ion; Iron; NADP; NADPH

Gene Ontology
Function: catalytic activity; oxidoreductase activity
Process: metabolic process; oxidation reduction

References
PMID 9278503, PMID 16738553

Protein: Uncharacterized protein yqjH (yqjH, b3070, UniProt Q46871)